Enzyme Inhibitors (part 7 of 9)
Homo sapiens, Comparative Toxicogenomics Database, MeSH D004791

- [Enzyme Inhibitors results in decreased activity of OGA protein] which results in increased O-linked glycosylation of RBM25 protein (PMID 23301498)
- [Enzyme Inhibitors results in decreased activity of OGA protein] which results in increased O-linked glycosylation of RBM26 protein (PMID 23301498)
- [Enzyme Inhibitors results in decreased activity of OGA protein] which results in increased O-linked glycosylation of RBM27 protein (PMID 23301498)
- [Enzyme Inhibitors results in decreased activity of OGA protein] which results in increased O-linked glycosylation of RBM28 protein (PMID 23301498)
- [Enzyme Inhibitors results in decreased activity of OGA protein] which results in increased O-linked glycosylation of RBM33 protein (PMID 23301498)
- [Enzyme Inhibitors results in decreased activity of OGA protein] which results in increased O-linked glycosylation of RBM4 protein (PMID 23301498)
- [Enzyme Inhibitors results in decreased activity of OGA protein] which results in increased O-linked glycosylation of RBM6 protein (PMID 23301498)
- [Enzyme Inhibitors results in decreased activity of OGA protein] which results in increased O-linked glycosylation of RBMXL1 protein (PMID 23301498)
- [Enzyme Inhibitors results in decreased activity of OGA protein] which results in increased O-linked glycosylation of RBPJ protein (PMID 23301498)
- [Enzyme Inhibitors results in decreased activity of OGA protein] which results in increased O-linked glycosylation of RCC1 protein (PMID 23301498)
- [Enzyme Inhibitors results in decreased activity of OGA protein] which results in increased O-linked glycosylation of RCC2 protein (PMID 23301498)
- [Enzyme Inhibitors results in decreased activity of OGA protein] which results in increased O-linked glycosylation of RECQL protein (PMID 23301498)
- [Enzyme Inhibitors results in decreased activity of OGA protein] which results in increased O-linked glycosylation of RELA protein (PMID 23301498)
- [Enzyme Inhibitors results in decreased activity of OGA protein] which results in increased O-linked glycosylation of REPIN1 protein (PMID 23301498)
- [Enzyme Inhibitors results in decreased activity of OGA protein] which results in increased O-linked glycosylation of REXO4 protein (PMID 23301498)
- [Enzyme Inhibitors results in decreased activity of OGA protein] which results in increased O-linked glycosylation of RFC2 protein (PMID 23301498)
- [Enzyme Inhibitors results in decreased activity of OGA protein] which results in increased O-linked glycosylation of RFC3 protein (PMID 23301498)
- [Enzyme Inhibitors results in decreased activity of OGA protein] which results in increased O-linked glycosylation of RFC4 protein (PMID 23301498)
- [Enzyme Inhibitors results in decreased activity of OGA protein] which results in increased O-linked glycosylation of RIF1 protein (PMID 23301498)
- [Enzyme Inhibitors results in decreased activity of OGA protein] which results in increased O-linked glycosylation of RIMOC1 protein (PMID 23301498)
- [Enzyme Inhibitors results in decreased activity of OGA protein] which results in increased O-linked glycosylation of RIPK2 protein (PMID 23301498)
- [Enzyme Inhibitors results in decreased activity of OGA protein] which results in increased O-linked glycosylation of RLIG1 protein (PMID 23301498)
- [Enzyme Inhibitors results in decreased activity of OGA protein] which results in increased O-linked glycosylation of RNASEH2B protein (PMID 23301498)
- [Enzyme Inhibitors results in decreased activity of OGA protein] which results in increased O-linked glycosylation of RNF14 protein (PMID 23301498)
- [Enzyme Inhibitors results in decreased activity of OGA protein] which results in increased O-linked glycosylation of RNF214 protein (PMID 23301498)
- [Enzyme Inhibitors results in decreased activity of OGA protein] which results in increased O-linked glycosylation of RNF220 protein (PMID 23301498)
- [Enzyme Inhibitors results in decreased activity of OGA protein] which results in increased O-linked glycosylation of RNF25 protein (PMID 23301498)
- [Enzyme Inhibitors results in decreased activity of OGA protein] which results in increased O-linked glycosylation of RNF2 protein (PMID 23301498)
- [Enzyme Inhibitors results in decreased activity of OGA protein] which results in increased O-linked glycosylation of RNF7 protein (PMID 23301498)
- [Enzyme Inhibitors results in decreased activity of OGA protein] which results in increased O-linked glycosylation of RNH1 protein (PMID 23301498)
- [Enzyme Inhibitors results in decreased activity of OGA protein] which results in increased O-linked glycosylation of RNMT protein (PMID 23301498)
- [Enzyme Inhibitors results in decreased activity of OGA protein] which results in increased O-linked glycosylation of RO60 protein (PMID 23301498)
- [Enzyme Inhibitors results in decreased activity of OGA protein] which results in increased O-linked glycosylation of ROCK2 protein (PMID 23301498)
- [Enzyme Inhibitors results in decreased activity of OGA protein] which results in increased O-linked glycosylation of RPA3 protein (PMID 23301498)
- [Enzyme Inhibitors results in decreased activity of OGA protein] which results in increased O-linked glycosylation of RPAP3 protein (PMID 23301498)
- [Enzyme Inhibitors results in decreased activity of OGA protein] which results in increased O-linked glycosylation of RPIA protein (PMID 23301498)
- [Enzyme Inhibitors results in decreased activity of OGA protein] which results in increased O-linked glycosylation of RPL10A protein (PMID 23301498)
- [Enzyme Inhibitors results in decreased activity of OGA protein] which results in increased O-linked glycosylation of RPL10 protein (PMID 23301498)
- [Enzyme Inhibitors results in decreased activity of OGA protein] which results in increased O-linked glycosylation of RPL13 protein (PMID 23301498)
- [Enzyme Inhibitors results in decreased activity of OGA protein] which results in increased O-linked glycosylation of RPL15 protein (PMID 23301498)
- [Enzyme Inhibitors results in decreased activity of OGA protein] which results in increased O-linked glycosylation of RPL17 protein (PMID 23301498)
- [Enzyme Inhibitors results in decreased activity of OGA protein] which results in increased O-linked glycosylation of RPL18A protein (PMID 23301498)
- [Enzyme Inhibitors results in decreased activity of OGA protein] which results in increased O-linked glycosylation of RPL18 protein (PMID 23301498)
- [Enzyme Inhibitors results in decreased activity of OGA protein] which results in increased O-linked glycosylation of RPL19 protein (PMID 23301498)
- [Enzyme Inhibitors results in decreased activity of OGA protein] which results in increased O-linked glycosylation of RPL22 protein (PMID 23301498)
- [Enzyme Inhibitors results in decreased activity of OGA protein] which results in increased O-linked glycosylation of RPL23A protein (PMID 23301498)
- [Enzyme Inhibitors results in decreased activity of OGA protein] which results in increased O-linked glycosylation of RPL23 protein (PMID 23301498)
- [Enzyme Inhibitors results in decreased activity of OGA protein] which results in increased O-linked glycosylation of RPL24 protein (PMID 23301498)
- [Enzyme Inhibitors results in decreased activity of OGA protein] which results in increased O-linked glycosylation of RPL26 protein (PMID 23301498)
- [Enzyme Inhibitors results in decreased activity of OGA protein] which results in increased O-linked glycosylation of RPL27A protein (PMID 23301498)
- [Enzyme Inhibitors results in decreased activity of OGA protein] which results in increased O-linked glycosylation of RPL27 protein (PMID 23301498)
- [Enzyme Inhibitors results in decreased activity of OGA protein] which results in increased O-linked glycosylation of RPL29 protein (PMID 23301498)
- [Enzyme Inhibitors results in decreased activity of OGA protein] which results in increased O-linked glycosylation of RPL30 protein (PMID 23301498)
- [Enzyme Inhibitors results in decreased activity of OGA protein] which results in increased O-linked glycosylation of RPL31 protein (PMID 23301498)
- [Enzyme Inhibitors results in decreased activity of OGA protein] which results in increased O-linked glycosylation of RPL32 protein (PMID 23301498)
- [Enzyme Inhibitors results in decreased activity of OGA protein] which results in increased O-linked glycosylation of RPL34 protein (PMID 23301498)
- [Enzyme Inhibitors results in decreased activity of OGA protein] which results in increased O-linked glycosylation of RPL35 protein (PMID 23301498)
- [Enzyme Inhibitors results in decreased activity of OGA protein] which results in increased O-linked glycosylation of RPL36A protein (PMID 23301498)
- [Enzyme Inhibitors results in decreased activity of OGA protein] which results in increased O-linked glycosylation of RPL36 protein (PMID 23301498)
- [Enzyme Inhibitors results in decreased activity of OGA protein] which results in increased O-linked glycosylation of RPL37A protein (PMID 23301498)
- [Enzyme Inhibitors results in decreased activity of OGA protein] which results in increased O-linked glycosylation of RPL38 protein (PMID 23301498)
- [Enzyme Inhibitors results in decreased activity of OGA protein] which results in increased O-linked glycosylation of RPL3 protein (PMID 23301498)
- [Enzyme Inhibitors results in decreased activity of OGA protein] which results in increased O-linked glycosylation of RPL41 protein (PMID 23301498)
- [Enzyme Inhibitors results in decreased activity of OGA protein] which results in increased O-linked glycosylation of RPL4 protein (PMID 23301498)
- [Enzyme Inhibitors results in decreased activity of OGA protein] which results in increased O-linked glycosylation of RPL5 protein (PMID 23301498)
- [Enzyme Inhibitors results in decreased activity of OGA protein] which results in increased O-linked glycosylation of RPL6 protein (PMID 23301498)
- [Enzyme Inhibitors results in decreased activity of OGA protein] which results in increased O-linked glycosylation of RPL7A protein (PMID 23301498)
- [Enzyme Inhibitors results in decreased activity of OGA protein] which results in increased O-linked glycosylation of RPL7 protein (PMID 23301498)
- [Enzyme Inhibitors results in decreased activity of OGA protein] which results in increased O-linked glycosylation of RPL8 protein (PMID 23301498)
- [Enzyme Inhibitors results in decreased activity of OGA protein] which results in increased O-linked glycosylation of RPLP0 protein (PMID 23301498)
- [Enzyme Inhibitors results in decreased activity of OGA protein] which results in increased O-linked glycosylation of RPLP1 protein (PMID 23301498)
- [Enzyme Inhibitors results in decreased activity of OGA protein] which results in increased O-linked glycosylation of RPLP2 protein (PMID 23301498)
- [Enzyme Inhibitors results in decreased activity of OGA protein] which results in increased O-linked glycosylation of RPP14 protein (PMID 23301498)
- [Enzyme Inhibitors results in decreased activity of OGA protein] which results in increased O-linked glycosylation of RPRD1A protein (PMID 23301498)
- [Enzyme Inhibitors results in decreased activity of OGA protein] which results in increased O-linked glycosylation of RPRD2 protein (PMID 23301498)
- [Enzyme Inhibitors results in decreased activity of OGA protein] which results in increased O-linked glycosylation of RPS10 protein (PMID 23301498)
- [Enzyme Inhibitors results in decreased activity of OGA protein] which results in increased O-linked glycosylation of RPS12 protein (PMID 23301498)
- [Enzyme Inhibitors results in decreased activity of OGA protein] which results in increased O-linked glycosylation of RPS13 protein (PMID 23301498)
- [Enzyme Inhibitors results in decreased activity of OGA protein] which results in increased O-linked glycosylation of RPS16 protein (PMID 23301498)
- [Enzyme Inhibitors results in decreased activity of OGA protein] which results in increased O-linked glycosylation of RPS17 protein (PMID 23301498)
- [Enzyme Inhibitors results in decreased activity of OGA protein] which results in increased O-linked glycosylation of RPS19 protein (PMID 23301498)
- [Enzyme Inhibitors results in decreased activity of OGA protein] which results in increased O-linked glycosylation of RPS23 protein (PMID 23301498)
- [Enzyme Inhibitors results in decreased activity of OGA protein] which results in increased O-linked glycosylation of RPS24 protein (PMID 23301498)
- [Enzyme Inhibitors results in decreased activity of OGA protein] which results in increased O-linked glycosylation of RPS25 protein (PMID 23301498)
- [Enzyme Inhibitors results in decreased activity of OGA protein] which results in increased O-linked glycosylation of RPS26 protein (PMID 23301498)
- [Enzyme Inhibitors results in decreased activity of OGA protein] which results in increased O-linked glycosylation of RPS27A protein (PMID 23301498)
- [Enzyme Inhibitors results in decreased activity of OGA protein] which results in increased O-linked glycosylation of RPS29 protein (PMID 23301498)
- [Enzyme Inhibitors results in decreased activity of OGA protein] which results in increased O-linked glycosylation of RPS2 protein (PMID 23301498)
- [Enzyme Inhibitors results in decreased activity of OGA protein] which results in increased O-linked glycosylation of RPS3A protein (PMID 23301498)
- [Enzyme Inhibitors results in decreased activity of OGA protein] which results in increased O-linked glycosylation of RPS3 protein (PMID 23301498)
- [Enzyme Inhibitors results in decreased activity of OGA protein] which results in increased O-linked glycosylation of RPS4X protein (PMID 23301498)
- [Enzyme Inhibitors results in decreased activity of OGA protein] which results in increased O-linked glycosylation of RPS5 protein (PMID 23301498)
- [Enzyme Inhibitors results in decreased activity of OGA protein] which results in increased O-linked glycosylation of RPS6KA1 protein (PMID 23301498)
- [Enzyme Inhibitors results in decreased activity of OGA protein] which results in increased O-linked glycosylation of RPS6KA3 protein (PMID 23301498)
- [Enzyme Inhibitors results in decreased activity of OGA protein] which results in increased O-linked glycosylation of RPS6 protein (PMID 23301498)
- [Enzyme Inhibitors results in decreased activity of OGA protein] which results in increased O-linked glycosylation of RPS8 protein (PMID 23301498)
- [Enzyme Inhibitors results in decreased activity of OGA protein] which results in increased O-linked glycosylation of RPS9 protein (PMID 23301498)
- [Enzyme Inhibitors results in decreased activity of OGA protein] which results in increased O-linked glycosylation of RPSA protein (PMID 23301498)
- [Enzyme Inhibitors results in decreased activity of OGA protein] which results in increased O-linked glycosylation of RPUSD2 protein (PMID 23301498)
- [Enzyme Inhibitors results in decreased activity of OGA protein] which results in increased O-linked glycosylation of RRBP1 protein (PMID 23301498)
- [Enzyme Inhibitors results in decreased activity of OGA protein] which results in increased O-linked glycosylation of RRM1 protein (PMID 23301498)
- [Enzyme Inhibitors results in decreased activity of OGA protein] which results in increased O-linked glycosylation of RRP12 protein (PMID 23301498)
- [Enzyme Inhibitors results in decreased activity of OGA protein] which results in increased O-linked glycosylation of RRP15 protein (PMID 23301498)
- [Enzyme Inhibitors results in decreased activity of OGA protein] which results in increased O-linked glycosylation of RRP1B protein (PMID 23301498)
- [Enzyme Inhibitors results in decreased activity of OGA protein] which results in increased O-linked glycosylation of RRP1 protein (PMID 23301498)
- [Enzyme Inhibitors results in decreased activity of OGA protein] which results in increased O-linked glycosylation of RRP36 protein (PMID 23301498)
- [Enzyme Inhibitors results in decreased activity of OGA protein] which results in increased O-linked glycosylation of RRP8 protein (PMID 23301498)
- [Enzyme Inhibitors results in decreased activity of OGA protein] which results in increased O-linked glycosylation of RRS1 protein (PMID 23301498)
- [Enzyme Inhibitors results in decreased activity of OGA protein] which results in increased O-linked glycosylation of RSBN1L protein (PMID 23301498)
- [Enzyme Inhibitors results in decreased activity of OGA protein] which results in increased O-linked glycosylation of RSBN1 protein (PMID 23301498)
- [Enzyme Inhibitors results in decreased activity of OGA protein] which results in increased O-linked glycosylation of RSF1 protein (PMID 23301498)
- [Enzyme Inhibitors results in decreased activity of OGA protein] which results in increased O-linked glycosylation of RSL1D1 protein (PMID 23301498)
- [Enzyme Inhibitors results in decreased activity of OGA protein] which results in increased O-linked glycosylation of RSRC2 protein (PMID 23301498)
- [Enzyme Inhibitors results in decreased activity of OGA protein] which results in increased O-linked glycosylation of RTCA protein (PMID 23301498)
- [Enzyme Inhibitors results in decreased activity of OGA protein] which results in increased O-linked glycosylation of RTCB protein (PMID 23301498)
- [Enzyme Inhibitors results in decreased activity of OGA protein] which results in increased O-linked glycosylation of RTF1 protein (PMID 23301498)
- [Enzyme Inhibitors results in decreased activity of OGA protein] which results in increased O-linked glycosylation of RTF2 protein (PMID 23301498)
- [Enzyme Inhibitors results in decreased activity of OGA protein] which results in increased O-linked glycosylation of RTN3 protein (PMID 23301498)
- [Enzyme Inhibitors results in decreased activity of OGA protein] which results in increased O-linked glycosylation of RTRAF protein (PMID 23301498)
- [Enzyme Inhibitors results in decreased activity of OGA protein] which results in increased O-linked glycosylation of RUFY1 protein (PMID 23301498)
- [Enzyme Inhibitors results in decreased activity of OGA protein] which results in increased O-linked glycosylation of RUVBL1 protein (PMID 23301498)
- [Enzyme Inhibitors results in decreased activity of OGA protein] which results in increased O-linked glycosylation of RXRB protein (PMID 23301498)
- [Enzyme Inhibitors results in decreased activity of OGA protein] which results in increased O-linked glycosylation of S100A10 protein (PMID 23301498)
- [Enzyme Inhibitors results in decreased activity of OGA protein] which results in increased O-linked glycosylation of S100A11 protein (PMID 23301498)
- [Enzyme Inhibitors results in decreased activity of OGA protein] which results in increased O-linked glycosylation of SAFB2 protein (PMID 23301498)
- [Enzyme Inhibitors results in decreased activity of OGA protein] which results in increased O-linked glycosylation of SAFB protein (PMID 23301498)
- [Enzyme Inhibitors results in decreased activity of OGA protein] which results in increased O-linked glycosylation of SAMD4B protein (PMID 23301498)
- [Enzyme Inhibitors results in decreased activity of OGA protein] which results in increased O-linked glycosylation of SAMHD1 protein (PMID 23301498)
- [Enzyme Inhibitors results in decreased activity of OGA protein] which results in increased O-linked glycosylation of SAP130 protein (PMID 23301498)
- [Enzyme Inhibitors results in decreased activity of OGA protein] which results in increased O-linked glycosylation of SAP30BP protein (PMID 23301498)
- [Enzyme Inhibitors results in decreased activity of OGA protein] which results in increased O-linked glycosylation of SARS2 protein (PMID 23301498)
- [Enzyme Inhibitors results in decreased activity of OGA protein] which results in increased O-linked glycosylation of SART1 protein (PMID 23301498)
- [Enzyme Inhibitors results in decreased activity of OGA protein] which results in increased O-linked glycosylation of SART3 protein (PMID 23301498)
- [Enzyme Inhibitors results in decreased activity of OGA protein] which results in increased O-linked glycosylation of SCAF11 protein (PMID 23301498)
- [Enzyme Inhibitors results in decreased activity of OGA protein] which results in increased O-linked glycosylation of SCAF1 protein (PMID 23301498)
- [Enzyme Inhibitors results in decreased activity of OGA protein] which results in increased O-linked glycosylation of SCAF4 protein (PMID 23301498)
- [Enzyme Inhibitors results in decreased activity of OGA protein] which results in increased O-linked glycosylation of SCAF8 protein (PMID 23301498)
- [Enzyme Inhibitors results in decreased activity of OGA protein] which results in increased O-linked glycosylation of SCLY protein (PMID 23301498)
- [Enzyme Inhibitors results in decreased activity of OGA protein] which results in increased O-linked glycosylation of SCML2 protein (PMID 23301498)
- [Enzyme Inhibitors results in decreased activity of OGA protein] which results in increased O-linked glycosylation of SCRIB protein (PMID 23301498)
- [Enzyme Inhibitors results in decreased activity of OGA protein] which results in increased O-linked glycosylation of SDC1 protein (PMID 23301498)
- [Enzyme Inhibitors results in decreased activity of OGA protein] which results in increased O-linked glycosylation of SDC2 protein (PMID 23301498)
- [Enzyme Inhibitors results in decreased activity of OGA protein] which results in increased O-linked glycosylation of SDE2 protein (PMID 23301498)
- [Enzyme Inhibitors results in decreased activity of OGA protein] which results in increased O-linked glycosylation of SDHA protein (PMID 23301498)
- [Enzyme Inhibitors results in decreased activity of OGA protein] which results in increased O-linked glycosylation of SDHB protein (PMID 23301498)
- [Enzyme Inhibitors results in decreased activity of OGA protein] which results in increased O-linked glycosylation of SEC16A protein (PMID 23301498)
- [Enzyme Inhibitors results in decreased activity of OGA protein] which results in increased O-linked glycosylation of SEC23A protein (PMID 23301498)
- [Enzyme Inhibitors results in decreased activity of OGA protein] which results in increased O-linked glycosylation of SEC23B protein (PMID 23301498)
- [Enzyme Inhibitors results in decreased activity of OGA protein] which results in increased O-linked glycosylation of SEC23IP protein (PMID 23301498)
- [Enzyme Inhibitors results in decreased activity of OGA protein] which results in increased O-linked glycosylation of SEC24A protein (PMID 23301498)
- [Enzyme Inhibitors results in decreased activity of OGA protein] which results in increased O-linked glycosylation of SEC24B protein (PMID 23301498)
- [Enzyme Inhibitors results in decreased activity of OGA protein] which results in increased O-linked glycosylation of SEC24C protein (PMID 23301498)
- [Enzyme Inhibitors results in decreased activity of OGA protein] which results in increased O-linked glycosylation of SEC24D protein (PMID 23301498)
- [Enzyme Inhibitors results in decreased activity of OGA protein] which results in increased O-linked glycosylation of SEC31A protein (PMID 23301498)
- [Enzyme Inhibitors results in decreased activity of OGA protein] which results in increased O-linked glycosylation of SEC61B protein (PMID 23301498)
- [Enzyme Inhibitors results in decreased activity of OGA protein] which results in increased O-linked glycosylation of SEC63 protein (PMID 23301498)
- [Enzyme Inhibitors results in decreased activity of OGA protein] which results in increased O-linked glycosylation of SELENBP1 protein (PMID 23301498)
- [Enzyme Inhibitors results in decreased activity of OGA protein] which results in increased O-linked glycosylation of SENP3 protein (PMID 23301498)
- [Enzyme Inhibitors results in decreased activity of OGA protein] which results in increased O-linked glycosylation of SENP6 protein (PMID 23301498)
- [Enzyme Inhibitors results in decreased activity of OGA protein] which results in increased O-linked glycosylation of SEPTIN11 protein (PMID 23301498)
- [Enzyme Inhibitors results in decreased activity of OGA protein] which results in increased O-linked glycosylation of SEPTIN9 protein (PMID 23301498)
- [Enzyme Inhibitors results in decreased activity of OGA protein] which results in increased O-linked glycosylation of SERBP1 protein (PMID 23301498)
- [Enzyme Inhibitors results in decreased activity of OGA protein] which results in increased O-linked glycosylation of SETMAR protein (PMID 23301498)
- [Enzyme Inhibitors results in decreased activity of OGA protein] which results in increased O-linked glycosylation of SET protein (PMID 23301498)
- [Enzyme Inhibitors results in decreased activity of OGA protein] which results in increased O-linked glycosylation of SF1 protein (PMID 23301498)
- [Enzyme Inhibitors results in decreased activity of OGA protein] which results in increased O-linked glycosylation of SF3A1 protein (PMID 23301498)
- [Enzyme Inhibitors results in decreased activity of OGA protein] which results in increased O-linked glycosylation of SF3A2 protein (PMID 23301498)
- [Enzyme Inhibitors results in decreased activity of OGA protein] which results in increased O-linked glycosylation of SF3A3 protein (PMID 23301498)
- [Enzyme Inhibitors results in decreased activity of OGA protein] which results in increased O-linked glycosylation of SF3B2 protein (PMID 23301498)
- [Enzyme Inhibitors results in decreased activity of OGA protein] which results in increased O-linked glycosylation of SF3B4 protein (PMID 23301498)
- [Enzyme Inhibitors results in decreased activity of OGA protein] which results in increased O-linked glycosylation of SF3B6 protein (PMID 23301498)
- [Enzyme Inhibitors results in decreased activity of OGA protein] which results in increased O-linked glycosylation of SFPQ protein (PMID 23301498)
- [Enzyme Inhibitors results in decreased activity of OGA protein] which results in increased O-linked glycosylation of SFSWAP protein (PMID 23301498)
- [Enzyme Inhibitors results in decreased activity of OGA protein] which results in increased O-linked glycosylation of SGTA protein (PMID 23301498)
- [Enzyme Inhibitors results in decreased activity of OGA protein] which results in increased O-linked glycosylation of SH3GL1 protein (PMID 23301498)
- [Enzyme Inhibitors results in decreased activity of OGA protein] which results in increased O-linked glycosylation of SH3GLB1 protein (PMID 23301498)
- [Enzyme Inhibitors results in decreased activity of OGA protein] which results in increased O-linked glycosylation of SH3RF3 protein (PMID 23301498)
- [Enzyme Inhibitors results in decreased activity of OGA protein] which results in increased O-linked glycosylation of SHTN1 protein (PMID 23301498)
- [Enzyme Inhibitors results in decreased activity of OGA protein] which results in increased O-linked glycosylation of SIRT1 protein (PMID 23301498)
- [Enzyme Inhibitors results in decreased activity of OGA protein] which results in increased O-linked glycosylation of SIX4 protein (PMID 23301498)
- [Enzyme Inhibitors results in decreased activity of OGA protein] which results in increased O-linked glycosylation of SKA3 protein (PMID 23301498)
- [Enzyme Inhibitors results in decreased activity of OGA protein] which results in increased O-linked glycosylation of SLBP protein (PMID 23301498)
- [Enzyme Inhibitors results in decreased activity of OGA protein] which results in increased O-linked glycosylation of SLC1A5 protein (PMID 23301498)
- [Enzyme Inhibitors results in decreased activity of OGA protein] which results in increased O-linked glycosylation of SLC25A10 protein (PMID 23301498)
- [Enzyme Inhibitors results in decreased activity of OGA protein] which results in increased O-linked glycosylation of SLC30A7 protein (PMID 23301498)
- [Enzyme Inhibitors results in decreased activity of OGA protein] which results in increased O-linked glycosylation of SLC39A10 protein (PMID 23301498)
- [Enzyme Inhibitors results in decreased activity of OGA protein] which results in increased O-linked glycosylation of SLC39A6 protein (PMID 23301498)
- [Enzyme Inhibitors results in decreased activity of OGA protein] which results in increased O-linked glycosylation of SLC39A7 protein (PMID 23301498)
- [Enzyme Inhibitors results in decreased activity of OGA protein] which results in increased O-linked glycosylation of SLC3A2 protein (PMID 23301498)
- [Enzyme Inhibitors results in decreased activity of OGA protein] which results in increased O-linked glycosylation of SLC4A1AP protein (PMID 23301498)
